Class: enzyme

Ligands:
UAMC00039 (inhibitor, inhibition; pKi 10.1; human; PMID 16725115)

Target: Dipeptidyl-peptidase 7
Family: S28: Lysosomal Pro-Xaa carboxypeptidase
Genes: human DPP7; mouse Dpp7; rat Dpp7